Pathway figure: Endothelial and smooth muscle-mediated mechanisms of vascular dysfunction in shock
Paper: Definitions and pathophysiology of vasoplegic shock. Simon Lambden, et al. Crit Care. 2018;22:174. PMC6035427, Fig. 3

Caption: Endothelial and smooth muscle-mediated mechanisms of vascular dysfunction in shock. Hormonal and mechanical factors drive endothelial cell activation in the vasculature. Increased expression of the inducible isoform of nitric oxide synthase (iNOS) generates increased production of nitric oxide (NO) from arginine. NO directly reduces vascular tone through the activation of soluble guanylate cyclase, which catalyses the conversion of GTP to cyclic GMP. In addition, NO combines with oxygen free radicals (O2−) produced by dyfunctional mitochondria and a number of enzymes, including endothelial nitric oxide synthase (eNOS), NADPH and xanthine oxidase. The synthesised peroxynitrite also directly contributes to smooth muscle relaxation. Hydrogen sulphide (H2S) is synthesised from L-cysteine by cystathionine-β-synthase or cystathionine-γ-lyase (CBL). In shock, H2S reduces vascular tone through inhibition of mitochondrial function and activation of potassium channels. Arachidonic acid is converted to vasoactive prostaglandins via a two-step pathway involving cyclooxygenase (COX) isoforms and prostacyclin synthase (PGIS), which synthesises prostacyclin (PGI2). This in turn drives vasodilatation via the activation of stimulatory G-protein-coupled receptors (Gs), which promotes synthesis of cyclic AMP (AMP) from ATP by adenylate cyclase (AC). Thrombxane A2 (TXA2) is synthesised from the common intermediate PGH2 and plays a role in the regulation of vascular tone in shock states. In the smooth muscle, activation of protein kinase A (PKA) by a number of routes drives smooth muscle relaxation through potassium channel- and endoplasmic reticulum (ER)-mediated hyperpolarization and activation of myosin light chain kinase (MLCK). Glucogorticoids (G) activate glucocorticoid receptors (GR) through both classic and non-classic mechanisms to regulate vascular tone, a process that is impaired in a number of ways in shock. Changes in expression of adrenergic (α1) and vasopressin (VR) receptors and their circulating agonists impair the function of vascular smooth muscle in shock states
